A biochemical reaction

[Equation]
2-Hydroxyethylphosphonate + Oxygen <=> Methylphosphonate + HCO3-

[Compounds]
Oxygen (C00007, O2)
HCO3- (C00288, HCO3)
2-Hydroxyethylphosphonate (C06451, C2H7O4P)
Methylphosphonate (C20396, CH5O3P)

[Substrate-product pairs]
2-Hydroxyethylphosphonate / Methylphosphonate (RC03075)

[Pathways]
Phosphonate and phosphinate metabolism (map00440)
Metabolic pathways (map01100)

This reaction is 2-hydroxyethylphosphonate:O2 1,2-oxidoreductase (methylphosphonate forming).
KEGG reaction R10191

[Enzymes]
methylphosphonate synthase (EC 1.13.11.73)

[Orthologs]
methylphosphonate synthase (mpnS, K18049)

[Cross-references]
RHEA: 34618
